# Zur regulon

Organism: Tolumonas auensis DSM 9187
Source: RegPrecise 3
Regulator type: Transcription factor
Regulation mode: repressor
Size: 4 genes in 2 operons
Method: comparative genomics reconstruction; positions are relative to the first gene's start codon

Regulated operons:
Operon rpmJ
  Site: AATATGTTACGTTATAACATATC at -43 (score 6.1)
  rpmJ (Tola_0309): 50S ribosomal protein L36
Operon znuC-znuB-znuA
  Site: CGGGTGTTATGTTATAACATCCG at -185 (score 5.7)
  znuC (Tola_2913): Zinc ABC transporter, ATP-binding protein ZnuC
  znuB (Tola_2914): Zinc ABC transporter, inner membrane permease protein ZnuB
  znuA (Tola_2915): Zinc ABC transporter, periplasmic-binding protein ZnuA

Biological process: Zinc homeostasis
Effector: Zinc ion, (Zn2+)
Regulator family: FUR
Regulator locus tag: Tola_2912
Regulog: Zur - Psychromonadaceae/Aeromonadales
